Paspalinine (cpd31188) in ModelSEED biochemistry

formula C27H31NO4, charge 0, mass 433.2253; SMILES CC1(C)O[C@@]23CC[C@@]4(C)[C@@](O)(CC[C@H]5Cc6c([nH]c7ccccc67)[C@@]54C)C2=CC(=O)[C@@H]1O3; InChIKey BPTIXFRJAOKMRK-SAMRHTEJSA-N

KEGG C20554; MetaCyc CPD-16962

Formed in:
- NADPH + O2 + H+ + Paspalicine => H2O + NADP + Paspalinine (rxn40183)
- O2 + Reduced flavin + Paspalicine <=> H2O + H+ + Flavin + Paspalinine (rxn42285)
Consumed in:
- DMAPP + Paspalinine <=> PPi + Aflatrem (rxn40184, EC 2.5.1.-)